Caption: The glucose–fatty acid cycle. A simplified diagram showing the interactions of products of glucose metabolism with free fatty acids (FFA) uptake and vice versa. ACC, acetyl-CoA carboxylase; F16BP, fructose 1,6 bisphosphate; G6P, glucose 6 phosphate; PDH, pyruvate dehydrogenase; PFK, phosphofructokinase; LCFAcyl CoA, long-chain fatty acyl CoA; MDC, malonyl-CoA decarboxylase; ECF, extracellular fluid. Malonyl-CoA is a by-product of glucose oxidation and inhibits carnitine palmitoyl transferase, an enzyme controlling fatty acid entry into the mitochondria. Malonyl-CoA concentrations in the steady state are a balance between the activity of ACC and MDC. When FFA is more abundant, metabolites favour activity of MCD via inhibition of the protein kinase A signalling pathway. When glucose is in excess, this pathway is stimulated, malonyl-CoA levels increase and FFA metabolism is inhibited.
Paper: GH replacement causing acute hyperglycaemia and ketonuria in a type 1 diabetic patient. Dominic Cavlan, et al. Endocrinol Diabetes Metab Case Rep. 2013;2013:130047. PMC3922345, Figure 1
Pathway figure: Glucose–fatty acid cycle
